MNXR202338: reaction in the MetaNetX namespace

Reaction: (9Z)-hexadecenoate + H2O = 10-hydroxyhexadecanoate
Mass and charge balanced.
Compounds:
- (9Z)-hexadecenoate (MNXM1107900; chebi:32372), C16H29O2, charge -1, SMILES CCCCCC/C=C\CCCCCCCC(=O)[O-]
- H2O (WATER; mnx:WATER), H2O, charge 0, SMILES [H]O[H]
- 10-hydroxyhexadecanoate (MNXM794432; chebi:194446), C16H31O3, charge -1, SMILES CCCCCCC(O)CCCCCCCCC(=O)[O-]

The same reaction in each source database:
- Rhea 75767: (9Z)-hexadecenoate + H2O = 10-hydroxyhexadecanoate
